Gluconeogenesis in Anaerotignum propionicum (Clostridium propionicum)

Class: Carbohydrate biosynthesis

Member: L-serine dehydratase, alpha chain, UniProt P80212, EC 4.3.1.17
  L-serine = pyruvate + NH4(+) [RHEA:19169]
  Cofactors: [4Fe-4S] cluster
Member: L-serine dehydratase, beta chain, UniProt P80213, EC 4.3.1.17
  L-serine = pyruvate + NH4(+) [RHEA:19169]
  Cofactors: [4Fe-4S] cluster
